Relations of Homo sapiens RPS10P4 in Comparative Toxicogenomics Database, through Pathway Commons

RPS10P4 is affected by temozolomide [PMID 31758290].